superpathway of 4-aminobutanoate degradation (MetaCyc pathway)

3 reactions in ModelSEED biochemistry, ordered through shared intermediates.

1. 2-Oxoglutarate + GABA <=> L-Glutamate + 4-Oxobutanoate
  4-aminobutanoate:2-oxoglutarate aminotransferase, rxn01204; EC 2.6.1.19; dG'0 1.6 +/- 0.6 kcal/mol (openTECR)
2. H2O + NAD + 4-Oxobutanoate => NADH + Succinate + 2 H+
  Succinate-semialdehyde:NAD+ oxidoreductase, rxn00508; EC 1.2.1.16, 1.2.1.24; dG'0 -8.0 +/- 0.7 kcal/mol (eQuilibrator)
3. H2O + NADP + 4-Oxobutanoate => NADPH + Succinate + 2 H+
  Succinate-semialdehyde:NADP+ oxidoreductase, rxn00509; EC 1.2.1.16, 1.2.1.79; dG'0 -8.0 +/- 0.7 kcal/mol (eQuilibrator)

Classes: 4-Aminobutanoate Degradation; L-arginine Degradation; Degradation/Utilization/Assimilation-Other; Amine and Polyamine Degradation; Proteinogenic Amino Acid Degradation; Amino Acid Degradation; Degradation/Utilization/Assimilation

Contained in: 4-aminobutanoate degradation III; superpathway of L-arginine, putrescine, and 4-aminobutanoate degradation; superpathway of L-arginine and L-ornithine degradation

Contains: 4-aminobutanoate degradation I; 4-aminobutanoate degradation II